One subsystem of OptFlux repository model iTO977, a genome-scale metabolic model of Saccharomyces cerevisiae S288C: 2 reactions and 2 genes.

1. glutamate 5-kinase
   L-glutamate_C5H9NO4 + ATP_C10H16N5O13P3 => L-Glutamate 5-phosphate_C5H10NO7P + ADP_C10H15N5O10P2  (cytoplasm)
   Genes: YHR033W

2. N-acteylglutamate synthase, mitochondrial
   L-Glutamate_C5H9NO4 + acetyl-CoA_C23H38N7O17P3S <=> N-acetyl-L-glutamate_C7H11NO5 + coenzyme A_C21H36N7O16P3S  (mitochondrion)
   Genes: ARG2 [YJL071W]

Genes: YHR033W, ARG2

Subsystem: Arginine and Proline Metabolism